MNXR131462: reaction in the MetaNetX namespace

Reaction: S-adenosyl-L-homocysteine + Unknown = (S)-S-adenosyl-L-methionine + 3-hydroxy-4-methoxybenzoate
Not balanced or not checked.
EC numbers: 2.1.1

The same reaction in each source database:
- SABIO-RK 12714: S-Adenosyl-L-methionine + Isovanillic acid = Unknown + S-Adenosyl-L-homocysteine
